A KEGG ortholog group

Functional classification
KEGG Orthology (KO) > Not Included in Pathway or Brite > Unclassified: metabolism > Enzymes with EC numbers
Enzymes > 1. Oxidoreductases > 1.5  Acting on the CH-NH group of donors > 1.5.1  With NAD+ or NADP+ as acceptor > 1.5.1.48  this ortholog

Name of this ortholog: 2-methyl-1-pyrroline reductase
KEGG ortholog K19809
Symbol: RIR
EC: 1.5.1.48

References
Mitsukura K et al. Purification and characterization of a novel (R)-imine reductase from Streptomyces sp. GF3587. Biosci Biotechnol Biochem 75:1778-82 (2011) doi:10.1271/bbb.110303
